Candidate Homo sapiens genes, from OCR of the figure and alias matching: NGF, NRG1, BDNF, DCC, MTOR, CTNNB1, CCND1, BMP2

Caption: Integrated mechanobiological pathways regulated by LIPUS during peripheral nerve regeneration. The diagram illustrates how LIPUS-induced mechanical stimulation activates mechanosensitive receptors (integrins, Piezo1, and stretch-activated channels), triggering intracellular signaling cascades such as MAPK/ERK, PI3K/Akt, GSK3β/β-catenin, and BMP2/Smad. These pathways collectively promote neurite outgrowth, Schwann cell proliferation, remyelination, and neural stem cell differentiation, facilitating functional nerve recovery. LIPUS also upregulates key myelination-related molecules, including Krox20, myelin basic protein (MBP), and components of the NRG1/ErbB2/ErbB3 signaling pathway, indicating that NRG1/ErbB activation enhances sc proliferation, myelination, and neuroprotection. Additionally, the ERK1/2–CREB–Trx-1 axis supports neuronal survival, mitigates oxidative stress–induced apoptosis (MPP+ -induced cell death), and facilitates neurite elongation, underscoring the multifaceted molecular mechanisms through which LIPUS enhances peripheral nerve regeneration. Black arrows indicate activation; red lines indicate inhibition. PI3K: phosphatidylinositol-3-kinase; Akt: protein kinase B; MEK: mitogen-activated protein kinase/ERK kinase; erk: extracellular signal-regulated protein kinase; mTOR: mechanistic target of rapamycin; CREB: cAMP-regulated enhancer B; trx-1: thioredoxin-1; FAK: focal adhesion kinase; GSK3β: glycogen synthase kinase 3 beta; GF: growth factor; NF: neurotrophic factor; BDNF: brain-derived neurotrophic factor; NT-3: neurotrophin-3; NGF: nerve growth factor; DCC: deleted in colorectal carcinoma; DLL: delta-like; NICD: notch intracellular domain; CSL: CBF1, suppressor of hairless, lag-1; hes-1: hairy/enhancer of split 1; MPP+: 1-methyl-4-phenylpyridinium; ROS: reactive oxygen species; BMP2: bone morphogenetic protein 2; NSPCs: neural stem/progenitor cells; NSCs: neural stem cells; SCs: Schwann cells
Paper: Low-intensity pulsed ultrasound for peripheral nerve regeneration: mechanobiological mechanisms and translational potential. Nhat Dang Huy Nguyen, et al. J Transl Med. 2026;24(NA). PMC12860114, F5
Pathway figure: Integrated mechanobiological pathways regulated by LIPUS during peripheral nerve regeneration
